SCAP (SREBF chaperone)
Signalling relations curated in SPIKE. Organism: Homo sapiens.

- Member of: Insig/Scap/SREBP (complex)
- Upstream: MYC activates (+) SCAP by transcription regulation. MYC putative target genes [Zeller 2006, PMID 17093053]
- Upstream: AR activates (+) SCAP by transcription regulation [Heemers 2004, PMID 15133039]